Pathway figure: Host-adapted pathogens inhibit pyroptosis
Paper: Gasdermins Against Intracellular Bacterial Pathogens. Fernando W. Souza, et al. Nat Microbiol. 2026 Mar;11(3). PMC12994850, F3
Text mining of the figure suggests these Homo sapiens genes: SPI1, SF, AIM2, TNF, CASP4, CASP1, CASP8, CASP3, GSDMD

Caption: Environmental pathogens like Burkholderia thailandensis (Bt; blue) and Chromobacterium violaceum (Cv; purple) are successfully detected, triggering pyroptosis. Host-adapted pathogens like Shigella flexneri (Sf; red), Salmonella enterica serovar Typhimurium (ST; orange), and Mycobacterium tuberculosis (Mtb; brown) evade pyroptosis. Cytosol-invasive bacteria like Bt and Sf expose LPS to the cytosol, activating CASP4/5/11. However, Sf inhibits this pathway using several translocated effectors: OspC3 to inhibit the caspases, while IpaH9.8 to inhibit guanylate binding proteins that may be upstream of LPS sensing. The NAIP/NLRC4 inflammasome detects type III secretion systems successfully during infection by environmental pathogens Bt and Cv, and after oral (but not systemic) infection by ST, detecting the ST SPI1 T3SS. ST evades NLRC4 during systemic infection by using its SPI2 T3SS. Similarly, Sf evades NLRC4 detection using OspF. Sf also inhibits GSDMD using IpaH7.8, which also attacks GSDMB (not shown). Mtb also evades the NLRP3 inflammasome using mechanisms that require PknF and Zmp1, however other publications indicate its T7SS and EST12 lead to detection by NLRP3. Mtb also inhibits the GSDMD pore using PtpB. Sf and Cv also inhibit the TNF signaling pathway using OspC1 and CopC, respectively, to attack apoptotic caspases
